VX-agent
Rattus norvegicus, Comparative Toxicogenomics Database, MeSH C009680

VX-agent results in decreased activity of protein:
- Ache (PMID 12415428)
- Bche (PMID 34653647)
- Idh2 (PMID 28267914)

VX-agent results in decreased expression of protein:
- Chrm2 (PMID 29127449)
- Vegfa (PMID 34653647)

VX-agent analog results in decreased activity of protein:
- Ache (PMID 23123249)

VX-agent results in increased phosphorylation of protein:
- Akt1 (PMID 34653647)

VX-agent results in increased activity of protein:
- Casp3 (PMID 34653647)

VX-agent results in increased expression of mRNA:
- Ptgs2 (PMID 22306367)

VX-agent results in increased expression of protein:
- Ptgs2 (PMID 22306367)

Interactions in context:
- 1-(4-carbamoylpyridinium)-4-(4-hydroxyiminomethylpyridinium)but-2-ene inhibits the reaction [VX-agent results in decreased activity of ACHE protein] (PMID 22013137)
- [asoxime chloride co-treated with 1-(4-carbamoylpyridinium)-4-(4-hydroxyiminomethylpyridinium)but-2-ene] inhibits the reaction [VX-agent results in decreased activity of ACHE protein] (PMID 22013137)
- [asoxime chloride co-treated with Trimedoxime] inhibits the reaction [VX-agent results in decreased activity of ACHE protein] (PMID 22013137)
- asoxime chloride inhibits the reaction [VX-agent results in decreased activity of ACHE protein] (PMID 22013137)
- Cholinesterase Reactivators inhibits the reaction [VX-agent analog results in decreased activity of ACHE protein] (PMID 23123249)
- pralidoxime inhibits the reaction [VX-agent analog results in decreased activity of ACHE protein] (PMID 23123249)
- Pyridinium Compounds inhibits the reaction [VX-agent analog results in decreased activity of ACHE protein] (PMID 23123249)
- Trimedoxime inhibits the reaction [VX-agent analog results in decreased activity of ACHE protein] (PMID 23123249)
- Trimedoxime inhibits the reaction [VX-agent results in decreased activity of ACHE protein] (PMID 22013137)
- [N-(2-cyclohexyloxy-4-nitrophenyl)methanesulfonamide results in decreased activity of PTGS2 protein] which results in decreased susceptibility to VX-agent (PMID 22306367)

Effects on cell and tissue processes:
- VX-agent results in increased apoptotic process, in Brain, Cells, Cultured (PMID 34653647)
- [VX-agent results in increased apoptotic process] which results in increased activity of CASP3 protein, in Brain, Cells, Cultured (PMID 34653647)
- VX-agent analog results in decreased cholinesterase activity, in Blood (PMID 17299830)
- VX-agent results in decreased cholinesterase activity, in Blood (PMID 17299830, 29127449)
- VX-agent results in decreased cholinesterase activity, in Brain (PMID 29127449)
- VX-agent results in decreased cholinesterase activity, in Muscles (PMID 29127449)
- VX-agent results in decreased cholinesterase activity, in Eye (PMID 31408696)
- VX-agent results in decreased helper T cell enhancement of B cell mediated immune response, in Spleen, Lymphocytes (PMID 14631503)
- VX-agent results in increased inflammatory response, in Cornea (PMID 31408696)
- VX-agent results in decreased positive regulation of type IV hypersensitivity, in Foot (PMID 14631503)
- Atropine inhibits the reaction [VX-agent promotes the reaction [Acetylcholine results in increased smooth muscle contraction]], in Lung (PMID 28743514)
- VX-agent promotes the reaction [Acetylcholine results in increased smooth muscle contraction], in Lung (PMID 28743514)
- Atropine inhibits the reaction [VX-agent results in decreased visual perception], in Pupil (PMID 28903494)
- homatropine inhibits the reaction [VX-agent results in decreased visual perception], in Pupil (PMID 28903494)
- VX-agent results in decreased visual perception, in Pupil (PMID 28903494)
